Complex: FAM219A-PDE6D complex
Species: Homo sapiens
Database: CORUM
Description: PDE6D-interacting proteins are involved in photoreceptor integrity, GTPase activity, nuclear import, or ubiquitination. FAM219A localizes to the base of the cilium and to centrosome. FAM219A was not detected inside the cilium (PMID: 36672247).
Functions: phototransduction; photoreceptor activity; 3',5'-cyclic-GMP phosphodiesterase activity; regulation of cellular localization; protein localization to cilium
Disease: Mutations in PDE6D impair the function of its cognate protein, phosphodiesterase 6D (PDE6D), in prenylated protein trafficking towards the ciliary membrane, causing the human ciliopathy Joubert Syndrome (JBTS22) and retinal degeneration in mice (PMID: 36672247).
Drugs: Dipyridamole is a PDE6 photoreceptor inhibitor (PMID: 2555675).
Cell line: HEK293 cells
Purification: fluorescence microscopy; tandem affinity purification
Reference: PMID 36672247

Subunits (2):
- PDE6D (phosphodiesterase 6D): Retinal rod rhodopsin-sensitive cGMP 3',5'-cyclic phosphodiesterase subunit delta
- FAM219A (family with sequence similarity 219 member A): Protein FAM219A
